Reaction: H2O2 + Levisoprenaline <-> 2 H2O + Oxidized donor (SABIO-RK)

Armoracia rusticana: peroxidase (EC 1.11.1.7), PRXC1B (P15232), PRXC1C (P15233). Source: Stereospecificity of horseradish peroxidase (PMID 15653431).
  H2O2 + Levisoprenaline => Oxidized donor + H2O; rate law Ping Pong Bi Bi; pH 7; kcat 186 ± 16 s^-1, rate const. 8650 ± 420 M^-1 s^-1, concentration(H2O2) 0.00025 M, Km(H2O2) 1.09e-05 ± 1.7e-06 M, Km(Levisoprenaline) 0.0215 ± 0.0062 M, concentration(unknown compound) 1e-07 M, concentration(Levisoprenaline) 0 to 0.025 M